Sco-GEM: vancomycin resistance I
Organism: Streptomyces coelicolor A3(2)
1 reaction and 1 gene.
The model file names no subsystems; reactions are grouped by the subsystem or pathway that their identifiers have in BiGG, VMH, KEGG or MetaCyc, so a group may be only a fragment of its pathway.

reaction | equation | compartment | EC | gene rule | PMID
D-alanine-D-lactate ligase | D-Alanine + ATP + D-Lactate -> ADP + D-Alanyl-D-lactate + H+ + Phosphate | cytoplasm | 6.1.2.1 | vanB | -